Compound: Adenine in double-stranded RNA
KEGG compound C22573

Properties:
Formula: C10H14N5O7P(C5H8O6PR)n(C5H8O6PR)n

Reactions:
Adenine in double-stranded RNA + H2O <=> Hypoxanthine in double-stranded RNA + Ammonia (R13080, EC 3.5.4.37)

Comment:
Generic compound in reaction hierarchy

Cross-references:
PubChem: 497619932
